A drug

## Properties
* Formula: C13H21N5O2. H2O
* Exact mass: 297.1801
* Mol weight: 297.35

## Efficacy
* Anticonvulsant, Pain relief, AMPA receptor antagonist, Kainate receptor antagonist

## Pathways of the targets
* Neuroactive ligand-receptor interaction (hsa04080)
* Glutamatergic synapse (hsa04724)
* Dopaminergic synapse (hsa04728)

## Class
* Neuropsychiatric agent
* DG03199  Antiepileptic agent
* DG01569  AMPA receptor antagonist

Name of this drug: Tezampanel (USAN)
KEGG drug D06656
Also called: Tezampanel hydrate

## Classification
* Drug groups > Neuropsychiatric agent > DG03199  Antiepileptic agent > DG01569  AMPA receptor antagonist
* Target-based classification of drugs > Ion channels > Ligand-gated ion channels > Glutamate (ionotropic), non-NMDA > GRIA
* Target-based classification of drugs > Ion channels > Ligand-gated ion channels > Glutamate (ionotropic), non-NMDA > GRIK

## Comment
* Treatment of migraine, neuropathic pain, opiate withdrawal

## Cross-references
* CAS: 317819-68-4
* PubChem: 47208307
* LigandBox: D06656
